Megalomicin biosynthetic gene cluster (DoBISCUIT)

Organism: Micromonospora megalomicea subsp. nigra; strain NRRL 3275 (=NBRC 14744)

Genes, in cluster order
- megBVI (Megalo_00010, AF263245 144-1, -): dTDP-4-keto-6-deoxy-D-glucose 2,3-dehydratase(fragment). megosamine mycarose; 2.3 modification addition of sugar moiety
- megDVI (Megalo_00020, AF263245 928-2061, +): glycosyltransferase helper protein. megosamine; 2.3 modification addition of sugar moiety
  PMID 10972798: Biosynthesis of the anti-parasitic agent megalomicin: transformation of erythromycin to megalomicin in Saccharopolyspora erythraea. (Mol Microbiol. , 2000) PMID 20418422: TDP-L-megosamine biosynthesis pathway elucidation and megalomicin a production in Escherichia coli. (Appl Environ Microbiol. , 2010) Curator's comment: [PMID: 10972798](2000) megalomicin (meg) biosynthetic gene clusterの報告。 megDVI: 3,4-isomerase megalomicinは、unique deoxyamino sugarであるmegosamineがC6 hydroxyl基へ付加するとこがerythromycinと異なる。 putative megosamine pathway(megT-BIV)を含む12kbp fragmentがerythromycin産生菌Saccharopolyspora erythraeaに組み込まれると、erythromycin→megalomicinが産生されるようになった。 このfragmentにmegDVIは含まれている。 ただし、ひとつひとつの機能は確かめられていない。 megDVI(3,4-tautomerization)はmegDVII(2,3-reduction)と共に、megDV(4-ketoreduction)の代替経路を担うことが提唱されている。 --- [PMID: 20418422](2010) MegDVIはmegosamine glycosylTF_MegDIのすぐ上流に位置し、TDP-amino-sugar transferase helper proteinsへの相同性を持つので、MegDIのhelper proteinとして機能しうることが示唆される。 遺伝子導入の組み合わせと、その結果産生される産物の解析により、megDVIはmegosamine glycosyltransferase_MegDIの反応のために必須であることを確かめている。 meg clusterに存在するもうひとつのamino-sugar transferase MegCIII/MegCIIとの関連も確認したところ、glycosyltransferaseについては基質特異的(MegCIIIはD-desosamineに、MegDIはL-megosamineに)だが、helper protein MegCII, MegDVIはどちらのglycosyltransferasesにも有効である。 この論文で上記cluster Evi論文で提唱されているmegosamine pathwayは、実験的な検証のもと再構築されている。
- megDI (Megalo_00030, AF263245 2072-3382, +): dTDP-L-megosamine glycosyltransferase. megosamine; 2.3 modification addition of sugar moiety
  PMID 10972798: Biosynthesis of the anti-parasitic agent megalomicin: transformation of erythromycin to megalomicin in Saccharopolyspora erythraea. (Mol Microbiol. , 2000) PMID 20418422: TDP-L-megosamine biosynthesis pathway elucidation and megalomicin a production in Escherichia coli. (Appl Environ Microbiol. , 2010) Curator's comment: [PMID: 10972798](2000) megalomicin (meg) biosynthetic gene clusterの報告。 megDI: glycosyltransferase proposed megosaminyltransferase megalomicinとerythromycinとの相違点であるC6へのmegosamineの付加を行う。 erythromycin C → megalomicin A meg clusterにある3つのglycosylTF候補(megBV, megCIII and megDI)のうち、megBV, megCIIIは相同性から基質を特定され、残ったmegDIが消去法でmegosamineに割り当てられている。 --- [PMID: 20418422](2010) MegDIがMegDVIと一緒に発現されたときのみ、megalomicin Aの産生されたことから、L-megosamine transferaseとしてのMegDIと、そのhelper proteinとしてのMegDVIの予測された役割を確かめた。 meg clusterに存在するもうひとつのamino-sugar transferase MegCIII/MegCIIとの関連も確認したところ、glycosyltransferaseについては基質特異的(MegCIIIはD-desosamineに、MegDIはL-megosamineに)だが、helper protein MegCII, MegDVIはどちらのglycosyltransferasesにも有効である。 この論文で上記cluster Evi論文で提唱されているmegosamine pathwayは、実験的な検証のもと再構築されている。
- megY (Megalo_00040, AF263245 3462-4634, +): mycarose O-acyltransferase. 2.3 modification addition of sugar moiety; EC 2.3.1.-
  PMID 10972798: Biosynthesis of the anti-parasitic agent megalomicin: transformation of erythromycin to megalomicin in Saccharopolyspora erythraea. (Mol Microbiol. , 2000) Curator's comment: megalomicin (meg) biosynthetic gene clusterの報告。 megY: mycarose O-acyl-transferase 配列解析から、 megalomicin A → megalomicins B, C1 or C2 への変換をするacyltransferaseであることが示唆される。 これはmegalomicin Aのmycarose部分への修飾である。 また、putative megosamine pathway(megT-BIV)を含む12kbp fragmentがerythromycin産生菌Saccharopolyspora erythraeaに組み込まれると、erythromycin→megalomicinが産生されるようになった。このときL-mycaroseのC-3, C-4 OH基が異なるパターンでacetyl化を受けているmegalomicins B, C1 and C2も検出されたことは、このfragmentに含まれるO-acyl transferase_MegYの機能のための証拠を供給する。 Related Reference ACC Q56074 PmId PMID 8074537: Cloning of the macrolide antibiotic biosynthesis gene acyA, which encodes 3-O-acyltransferase, from Streptomyces thermotolerans and its use for direct fermentative production of a hybrid macrolide antibiotic. (Appl Environ Microbiol. , 1994) Curator's comment: 19th(Q56074) 39%, 3e-53 Streptomyces thermotolerans_acyA Macrolide antibiotics 3-O-acyltransferase S.thermotoleransの抗生剤であるmacrocline合成に関わる、acyA遺伝子のクローニング recombinant plasmidを構築し、S.lividansおよびS.fradiae MBBF株(high-level tylosin producer)への形質導入。 -->recombinant strain (S.fradiae)で、3-O-acetyltylosin (3-AT)を産生。 ACC Q00718 PmId PMID 1629172: A macrolide 3-O-acyltransferase gene from the midecamycin-producing species Streptomyces mycarofaciens. (J Bacteriol. , 1992) Curator's comment: 20th(Q00718) 39%, 6e-52 Streptomy
- megDII (Megalo_00050, AF263245 4651-5775, +): NDP-hexose C-3 aminotransferase. megosamine desosamine; 2.3 modification addition of sugar moiety; EC 2.6.1.-
  PMID 10972798: Biosynthesis of the anti-parasitic agent megalomicin: transformation of erythromycin to megalomicin in Saccharopolyspora erythraea. (Mol Microbiol. , 2000) PMID 16514147: In vivo characterization of the dTDP-D-desosamine pathway of the megalomicin gene cluster from Micromonospora megalomicea. (Microbiology. , 2006) PMID 20418422: TDP-L-megosamine biosynthesis pathway elucidation and megalomicin a production in Escherichia coli. (Appl Environ Microbiol. , 2010) Curator's comment: [PMID: 10972798](2000) megalomicin (meg) biosynthetic gene clusterの報告。 megDII: aminotransferase megalomicinは、unique deoxyamino sugarであるmegosamineがC6 hydroxyl基へ付加する点がerythromycinと異なる。 putative megosamine pathway(megT-BIV)を含む12kbp fragmentがerythromycin産生菌Saccharopolyspora erythraeaに組み込まれると、erythromycin→megalomicinが産生されるようになった。 このfragmentにmegDIIは含まれている。 ただし、ひとつひとつの機能は確かめられていない。 --- ■desosamine biosynthesis [PMID: 16514147](2006) 異なる遺伝子セットを含んだオペロンによってE.coliで産生されたdTDP-sugar中間体のLC/MS/MS解析。 この解析によりM. megalomiceaは、dTDP-4-keto-6-deoxy-D-glucoseからMegCIV, MegCV, MegDII and MegDIIIの4つのステップのみでdTDP-D-desosamineを産生することが確立された。 これまで関連すると提唱されていたMegCIIはこの経路から除外された。 megCIV, CVを持つ株の産物はdTDP-3-keto-4,6-dideoxy-D-glucose megCIV, CV, DIIを持つ株の産物はdTDP-3-amino-3,4,6-trideoxy-D-glucoseとdTDP-3-keto-4,6-dideoxy-D-glucose よってMegDIIは dTDP-3-keto-4,6-dideoxy-D-glucose → dTDP-3-amino-3,4,6-trideoxy-D-glucose の反応を担うことがわかる。 --- ■megosamine biosynthesis [PMID: 20418422](2010) 異なる遺伝子セットを含んだオペロンによってE.coliで産生されたdTDP-sugar中間体のL
- megDIII (Megalo_00060, AF263245 5822-6595, +): NDP-hexose N,N-dimethyltransferase. megosamine desosamine; 2.3 modification addition of sugar moiety
- megDIV (Megalo_00070, AF263245 6592-7197, +): putative NDP-hexose epimerase. megosamine mycarose; 2.3 modification addition of sugar moiety; EC 5.1.3.-
  PMID 10972798: Biosynthesis of the anti-parasitic agent megalomicin: transformation of erythromycin to megalomicin in Saccharopolyspora erythraea. (Mol Microbiol. , 2000) PMID 20418422: TDP-L-megosamine biosynthesis pathway elucidation and megalomicin a production in Escherichia coli. (Appl Environ Microbiol. , 2010) Curator's comment: [PMID: 10972798](2000) megalomicin (meg) biosynthetic gene clusterの報告。 megDIV: 3,5-epimerase megDIVはdTDP-L-megosamine生成に関与すると提唱。 TDP-L-megosamineの前駆体であるdTDP-L-daunosamineの生成について述べられている[PMID: 10631513]を参照して割り当て。 dnmT, dnmU, dnmJ and dnmVがmeg clusterのmegT, megDIV, megDII and megDVに相当。 ----- [PMID: 20418422](2010) 異なる遺伝子セットを含んだオペロンによってE.coliで産生されたdTDP-sugar中間体のLC/MS/MS analysis。 D and L epimersの解析結果が同じであるとされ、はっきり証明できているとは言いがたい。 Related Reference ACC Q9S0P2 NITE Aver_00150 PmId PMID 11451669: Insights about the biosynthesis of the avermectin deoxysugar L-oleandrose through heterologous expression of Streptomyces avermitilis deoxysugar genes in Streptomyces lividans. (Chem Biol. , 2001) Curator's comment: Blast 12th, id56%, 6e-53 Streptomyces avermitilis_aveBV(avrF) dTDP-4-keto-6-deoxyhexose 3,5-epimerase [Aver_00150]dTDP-4-keto-6-deoxyhexose 5-epimerase Table1. avrF/aveBV: dTDP-4-keto-6-deoxyglucose 3-epimerase  (本文を読むと5-epimeraseの間違いと思われる。) S.lividansでS.avermitilis avrBCDEFGHIを発現させて外因性aglyconeと反応させて産物解析。 delta-avrFな発現株では、C-13にD-olivoseが1つbeta-glycoside結合したavermectin A1a3を産生する。 avermectin A1a3を産生できるのはdelta-avrFのみ。 C-3での立体化学は最終的に3-O-methyltransferas
- megDV (Megalo_00080, AF263245 7220-8206, +): dTDP-hexose C-4 ketoreductase. L-megosamine; 2.3 modification addition of sugar moiety
  PMID 10972798: Biosynthesis of the anti-parasitic agent megalomicin: transformation of erythromycin to megalomicin in Saccharopolyspora erythraea. (Mol Microbiol. , 2000) PMID 20418422: TDP-L-megosamine biosynthesis pathway elucidation and megalomicin a production in Escherichia coli. (Appl Environ Microbiol. , 2010) Curator's comment: [PMID: 10972798](2000) megalomicin (meg) biosynthetic gene clusterの報告。 megDV: : 4-ketoreductase megDVはdTDP-L-megosamine生成に関与すると提唱。 TDP-L-megosamineの前駆体であるdTDP-L-daunosamineの生成について述べられている[PMID: 10631513]を参照して割り当て。 dnmT, dnmU, dnmJ and dnmVがmeg clusterのmegT, megDIV, megDII and megDVに相当。 --- [PMID: 20418422](2010) 異なる遺伝子セットを含んだオペロンによってE.coliで産生されたdTDP-sugar中間体のLC/MS/MS analysis。 MegDVがmegosamine生合成に特異的に関与する4-ketoreductaseであることを確認。
- megBIIb (Megalo_00090, AF263245 9220-8228, -): dTDP-hexose C-3 ketoreductase component. mycarose axial-OH; 2.3 modification addition of sugar moiety
  PMID 10972798: Biosynthesis of the anti-parasitic agent megalomicin: transformation of erythromycin to megalomicin in Saccharopolyspora erythraea. (Mol Microbiol. , 2000) PMID 17571859: Characterization of the heterodimeric MegBIIa:MegBIIb aldo-keto reductase involved in the biosynthesis of L-mycarose from Micromonospora megalomicea. (Biochemistry. , 2007) Curator's comment: [PMID: 10972798](2000) megalomicin (meg) biosynthetic gene clusterの報告。 megDVII: 2,3-reductase --- [PMID: 17571859](2007) megDVII→megBIIb megBII→megBIIa vivoでのdTDP-sugar中間体の解析が示したのは、MegBIIaも、そのhomologueであるMegBIIbも、それ自身による完全な活性型酵素ではないということ。 C3-ketoreductase activityはMegBIIa and MegBIIbの両方の存在下のみ観察されたことから活性型複合体形成が示唆された。 MegBIIa and MegBIIb が1:1 heterodimeric complexを形成する相互作用をすることが同時精製とsize exclusion chromatography experimentsで確かめられた。 L-mycarose pathwayの他の生合成遺伝子と共にmegBIIa and megBIIbを含むmycarose operonが構築され、E.coliでの生物変換実験によってテストされ、高レベルのmycarosyl-erythronolide Bが産生された。 MegBIIaは活性残基を欠いている。 MegBIIbはC末が不完全で、EryBIIのC末で置きかえるとself-dimerizationし、活性を持つ。 MegBIIaは、MegBIIbの構造安定性を維持するための足場として働くと示唆される。
- megBV (Megalo_00100, AF263245 10479-9226, -): dTDP-L-mycarose glycosyltransferase. mycarose; 2.3 modification addition of sugar moiety
  PMID 10972798: Biosynthesis of the anti-parasitic agent megalomicin: transformation of erythromycin to megalomicin in Saccharopolyspora erythraea. (Mol Microbiol. , 2000) PMID 15870344: Production of the potent antibacterial polyketide erythromycin C in Escherichia coli. (Appl Environ Microbiol. , 2005) Curator's comment: [PMID: 10972798](2000) megalomicin (meg) biosynthetic gene clusterの報告。 megBV: glycosyltransferase --- [PMID: 15870344](2005) G-1-P → dTDP-L-mycaroseの変換に必要な7つの遺伝子(megDIV, BII, M, L, BVI, BIV, BIII)とmycarosyltransferase_megBV、C-6 hydroxylase_megFを含んだmycarose operon(pKOS452-53e)を構築し、E.coliで発現。LC/MS解析により、6-deoxyerythronolide Bから3-mycarosyl-erythronolide Bが得られることを確認。
- megBIV (Megalo_00110, AF263245 11424-10483, -): dTDP-4-keto-6-deoxyhexose C-4 ketoreductase. mycarose; 2.3 modification addition of sugar moiety
  PMID 10972798: Biosynthesis of the anti-parasitic agent megalomicin: transformation of erythromycin to megalomicin in Saccharopolyspora erythraea. (Mol Microbiol. , 2000) PMID 15870344: Production of the potent antibacterial polyketide erythromycin C in Escherichia coli. (Appl Environ Microbiol. , 2005) PMID 20418422: TDP-L-megosamine biosynthesis pathway elucidation and megalomicin a production in Escherichia coli. (Appl Environ Microbiol. , 2010) Curator's comment: [PMID: 10972798](2000) megalomicin (meg) biosynthetic gene clusterの報告。 megBIV: 4-ketoreductase MegBIVはerythromycin clusterのEryBIVに似ているのでputative 4-ketoreductases。 EryBIVは(NDP-L-)mycarose生成に関与する[PMID: 9353926]。 --- [PMID: 15870344](2005) G-1-P → dTDP-L-mycaroseの変換に必要な7つの遺伝子(megDIV, BII, M, L, BVI, BIV, BIII)とmycarosyltransferase_megBV、C-6 hydroxylase_megFを含んだmycarose operon(pKOS452-53e)を構築し、E.coliで発現。LC/MS解析により、6-deoxyerythronolide Bから3-mycarosyl-erythronolide Bが得られることを確認。 --- [PMID: 20418422](2010) 異なる遺伝子セットを含んだオペロンによってE.coliで産生されたdTDP-sugar中間体のLC/MS/MS analysis。 meg clusterには2つの4-ketoreductase候補MegDV, MegBIVがある。MegBIVは既にmycarose生合成に関与することがすでに実証されている(←Refは[PMID: 15870344])が、この論文でもその使い分けが確認されている。 pM20(論文本文にはpM1と書いてあるけど20じゃないとおかしい)にmegDV or megBIVのどちらかを加えた2つの異なる発現ベクター(pM21 and pM22)が構築、発現され、L-megosamineの産生がLC/MS/MSによって評価された。L-megosamineはmegDVを含むほうでは検出されたが、megBIVを含むほうではされなかった。 よって、MegBIVはL-mycaroseルートで、MegDVはL-megosamine経路で、特異的に働く4-ketoreductase。
- megAI (Megalo_00120, AF263245 12181-22821, +): polyketide synthase. 1.1 PKS
  note: polyketide synthase
  modules and substrates: 0; 1 methylmalonyl-CoA; 2 methylmalonyl-CoA
  domain order (lower case is inactive): AT - ACP - KS - AT - KR - ACP - KS - AT - KR - ACP
  PMID 10972798: Biosynthesis of the anti-parasitic agent megalomicin: transformation of erythromycin to megalomicin in Saccharopolyspora erythraea. (Mol Microbiol. , 2000) PMID 15595843: Identification of domains within megalomicin and erythromycin polyketide synthase modules responsible for differences in polyketide production levels in Escherichia coli. (Biochemistry. , 2004) Curator's comment: [PMID: 10972798](2000) megalomicin (meg) biosynthetic gene clusterの報告。 megAI: polyketide synthase PKSのmodule 0-2をコード。 module 0の基質はpropionate unit. -- [PMID:15595843](2004) E.coliでMegalomicin(Meg) or Erythromycin(DEBS)のPKSsを発現すると、共通aglyconである6-deoxyerythronolide B(6-dEB)はDEBS PKSを持つ株によってのみ検出可能。 hybrid DEBS/Meg PKS genesを使った実験から、Meg PKSのmodule 2 とmodule 6のKS-AT domainあたりにある領域がタンパク発現と6-dEB titerを制限すると同定。
- megAII (Megalo_00130, AF263245 22867-33555, +): polyketide synthase. 1.1 PKS
  note: polyketide synthase
  modules and substrates: 3 methylmalonyl-CoA; 4 methylmalonyl-CoA
  domain order (lower case is inactive): KS - AT - kr - ACP - KS - AT - DH - ER - KR - ACP
  PMID 10972798: Biosynthesis of the anti-parasitic agent megalomicin: transformation of erythromycin to megalomicin in Saccharopolyspora erythraea. (Mol Microbiol. , 2000) Curator's comment: megalomicin (meg) biosynthetic gene clusterの報告。 megAII: polyketide synthase PKSのmodule 3-4をコード。
- megAIII (Megalo_00140, AF263245 33666-43271, +): polyketide synthase. 1.1 PKS
  note: polyketide synthase
  modules and substrates: 5 methylmalonyl-CoA; 6 methylmalonyl-CoA
  domain order (lower case is inactive): KS - AT - KR - ACP - KS - AT - KR - ACP - TE
  PMID 10972798: Biosynthesis of the anti-parasitic agent megalomicin: transformation of erythromycin to megalomicin in Saccharopolyspora erythraea. (Mol Microbiol. , 2000) PMID 15595843: Identification of domains within megalomicin and erythromycin polyketide synthase modules responsible for differences in polyketide production levels in Escherichia coli. (Biochemistry. , 2004) Curator's comment: [PMID: 10972798](2000) megalomicin (meg) biosynthetic gene clusterの報告。 megAIII: polyketide synthase PKSのmodule 5-6+TEをコード。 -- [PMID:15595843](2004) E.coliでMegalomicin(Meg) or Erythromycin(DEBS)のPKSsを発現すると、共通aglyconである6-deoxyerythronolide B(6-dEB)はDEBS PKSを持つ株によってのみ検出可能。 hybrid DEBS/Meg PKS genesを使った実験から、Meg PKSのmodule 2 とmodule 6のKS-AT domainあたりにある領域がタンパク発現と6-dEB titerを制限すると同定。
- megCII (Megalo_00150, AF263245 43268-44344, +): glycosyltransferase helper protein. desosamine; 2.3 modification addition of sugar moiety
  PMID 10972798: Biosynthesis of the anti-parasitic agent megalomicin: transformation of erythromycin to megalomicin in Saccharopolyspora erythraea. (Mol Microbiol. , 2000) PMID 16514147: In vivo characterization of the dTDP-D-desosamine pathway of the megalomicin gene cluster from Micromonospora megalomicea. (Microbiology. , 2006) PMID 20418422: TDP-L-megosamine biosynthesis pathway elucidation and megalomicin a production in Escherichia coli. (Appl Environ Microbiol. , 2010) Curator's comment: [PMID: 10972798](2000) megalomicin (meg) biosynthetic gene clusterの報告。 megCII: 3,4-isomerase MegCIIはerythromycin clusterのEryCIIに似ているのでputative 3,4-isomerase。 TDP-desosamine形成の最初のステップを触媒する。 --- しかし[PMID: 16514147](2006)によって上記提唱機能が否定され、新たな機能が報告されている。 異なる遺伝子セットを含んだオペロンによってE.coliで産生されたdTDP-sugar中間体のLC/MS/MS analysis。この解析により、これまでdesosamine生合成に関連すると提唱されていたMegCIIはこの経路から除外された。 MegCIIは、3-alpha-mycarosylerythronolide BへのD-desosamineの移動を触媒するMegCIIIと一緒に要求されることが実証されている。 --- また[PMID: 20418422](2010)においてmeg clusterに存在するもうひとつのamino-sugar transferase megDI/megDVIとの関連も確認したところ、glycosyltransferaseについては基質特異的(MegCIIIはD-desosamineに、MegDIはL-megosamineに)だが、helper protein MegCII, MegDVIはどちらのglycosyltransferasesにも有効であった。
- megCIII (Megalo_00160, AF263245 44355-45623, +): dTDP-D-desosamine glycosyltransferase. desosamine; 2.3 modification addition of sugar moiety
  PMID 10972798: Biosynthesis of the anti-parasitic agent megalomicin: transformation of erythromycin to megalomicin in Saccharopolyspora erythraea. (Mol Microbiol. , 2000) PMID 16514147: In vivo characterization of the dTDP-D-desosamine pathway of the megalomicin gene cluster from Micromonospora megalomicea. (Microbiology. , 2006) PMID 20418422: TDP-L-megosamine biosynthesis pathway elucidation and megalomicin a production in Escherichia coli. (Appl Environ Microbiol. , 2010) Curator's comment: [PMID: 10972798](2000) megalomicin (meg) biosynthetic gene clusterの報告。 megCIII: glycosyltransferase aglycon(3-alpha-mycarosyl-erythronolide B)のC5へdesosamineを付加するglycosyltransferase. erythromycin合成におけるdesosaminyltransferase EryCIIIに似ている。 megDIも似ているがmegCIIIのほうが似ているのでこっちをdesosaminyltransferase、megDIをproposed megosaminyltransferaseとしている。 --- [PMID: 16514147](2006) 3-alpha-mycarosylerythronolide BへのdTDP-D-desosamineのvivoでの移動のためにglycosyltransferase MegCIIIがMegCIIを必要とすることをBioconversion experimentsで実証している。 --- また[PMID: 20418422](2010)においてmeg clusterに存在するもうひとつのamino-sugar transferase megDI/megDVIとの関連も確認したところ、glycosyltransferaseについては基質特異的(MegCIIIはD-desosamineに、MegDIはL-megosamineに)だが、helper protein MegCII, MegDVIはどちらのglycosyltransferasesにも有効であった。
- megBIIa (Megalo_00170, AF263245 45620-46591, +): dTDP-hexose C-3 ketoreductase component. mycarose axial-OH; 2.3 modification addition of sugar moiety
  PMID 10972798: Biosynthesis of the anti-parasitic agent megalomicin: transformation of erythromycin to megalomicin in Saccharopolyspora erythraea. (Mol Microbiol. , 2000) PMID 17571859: Characterization of the heterodimeric MegBIIa:MegBIIb aldo-keto reductase involved in the biosynthesis of L-mycarose from Micromonospora megalomicea. (Biochemistry. , 2007) Curator's comment: [PMID: 10972798](2000) megalomicin (meg) biosynthetic gene clusterの報告。 megBII: 2,3-reductase --- [PMID: 17571859](2007) megDVII→megBIIb megBII→megBIIa vivoでのdTDP-sugar中間体の解析が示したのは、MegBIIaも、そのhomologueであるMegBIIbも、それ自身による完全な活性型酵素ではないということ。 C3-ketoreductase activityはMegBIIa and MegBIIbの両方の存在下のみ観察されたことから活性型複合体形成が示唆された。 MegBIIa and MegBIIb が1:1 heterodimeric complexを形成する相互作用をすることが同時精製とsize exclusion chromatography experimentsで確かめられた。 L-mycarose pathwayの他の生合成遺伝子と共にmegBIIa and megBIIbを含むmycarose operonが構築され、E.coliでの生物変換実験によってテストされ、高レベルのmycarosyl-erythronolide Bが産生された。 MegBIIaは活性残基を欠いている。 MegBIIbはC末が不完全で、EryBIIのC末で置きかえるとself-dimerizationし、活性を持つ。 MegBIIaは、MegBIIbの構造安定性を維持するための足場として働くと示唆される。
- megH (Megalo_00180, AF263245 47403-46660, -): putative type II thioesterase. type II thioesterase; 1.4 Other
  note: putative thioesterase
  PMID 10972798: Biosynthesis of the anti-parasitic agent megalomicin: transformation of erythromycin to megalomicin in Saccharopolyspora erythraea. (Mol Microbiol. , 2000) Curator's comment: [PMID: 10972798](2000) megalomicin (meg) biosynthetic gene clusterの報告。 megH: thioesterase MegHはerythromycin clusterのEryHにとても似ている。EryHや他のmacrolide gene clustersのhomologuesは、polyketidegene clustersにある機能不明なthioesterase-like proteinsである。 Related Reference ACC Q6W5Q5 NITE FR008_00110 PmId PMID 18836004: Selective removal of aberrant extender units by a type II thioesterase for efficient FR-008/candicidin biosynthesis in Streptomyces sp. strain FR-008. (Appl Environ Microbiol. , 2008) Curator's comment: 24th(Q6W5Q5) 43%, 9e-44 Streptomyces sp. FR-008_fscTE [FR008_00110]type II thioesterase fscTEはputative type II thioesterase (TEII)をコードする。 fscTE deletionでFR-008/candicidin産生は約90%減。 type I thioesteraseを不活化させたとき、FscTEは成熟して伸長したpolyketideの放出を代償することができなかった。 FscTE and TylOのHydrolytic activitiesは、 propionyl-S-N-acetylcysteamine > methylmalonyl-S-N-acetylcysteamine acetyl-S-N-acetylcysteamine > malonyl-S-N-acetylcysteamine したがって、TEII はacyl carrier proteins(ACP)に結合するnonelongatable residuesを選択的に除去することにより、効果的なpolyketide生合成を維持することが結論付けられる。
- megF (Megalo_00190, AF263245 47981-47411, -): 6-deoxyerythronolide B C-6 hydroxylase. 3.1 modification hydroxylation

PKS Type: TypeI modular
Starter Unit: propionyl-CoA
Chain Length: 7
Sugar Unit: L-mycarose, D-desosamine, L-megosamine
Classification: Macrolide
Activity: Antibacterial, Antiparasitic, Antiviral
Composition: A: C44H80N2O15, Megalomicin

References
Biosynthesis of the anti-parasitic agent megalomicin: transformation of erythromycin to megalomicin in Saccharopolyspora erythraea. Volchegursky Y, Hu Z, Katz L, McDaniel R. Mol Microbiol. 37 (2000) 752-62, PMID 10972798
Identification of domains within megalomicin and erythromycin polyketide synthase modules responsible for differences in polyketide production levels in Escherichia coli. Murli S, Piagentini M, McDaniel R, Hutchinson CR. Biochemistry. 43 (2004) 15884-90, PMID 15595843
Production of the potent antibacterial polyketide erythromycin C in Escherichia coli. Peiru S, Menzella HG, Rodriguez E, Carney J, Gramajo H. Appl Environ Microbiol. 71 (2005) 2539-47, PMID 15870344
In vivo characterization of the dTDP-D-desosamine pathway of the megalomicin gene cluster from Micromonospora megalomicea. Rodriguez E, Peiru S, Carney JR, Gramajo H. Microbiology. 152 (2006) 667-73, PMID 16514147
Characterization of the heterodimeric MegBIIa:MegBIIb aldo-keto reductase involved in the biosynthesis of L-mycarose from Micromonospora megalomicea. Peiru S, Rodriguez E, Tran CQ, Carney JR, Gramajo H. Biochemistry. 46 (2007) 8100-9, PMID 17571859
TDP-L-megosamine biosynthesis pathway elucidation and megalomicin a production in Escherichia coli. Useglio M, Peiru S, Rodriguez E, Labadie GR, Carney JR, Gramajo H. Appl Environ Microbiol. 76 (2010) 3869-77, PMID 20418422